A drug

Properties:
  Formula: C12H12N2O3
  Exact mass: 232.0848
  Mol weight: 232.23

Efficacy:
  Antibacterial, Nucleic acid biosynthesis inhibitor

Targets:
  DNA gyrase

Class:
  Antibacterial
  DG01550  Quinolone

This drug is Nalidixic acid (JP18/USP/INN).
KEGG drug D00183
Also called: NegGram (TN)

Classification:
  Anatomical Therapeutic Chemical (ATC) classification > J ANTIINFECTIVES FOR SYSTEMIC USE > J01 ANTIBACTERIALS FOR SYSTEMIC USE > J01M QUINOLONE ANTIBACTERIALS > J01MB Other quinolones > J01MB02 Nalidixic acid
  Drug groups > Antibacterial > DG01550  Quinolone > DG00630  Nalidixic acid
  Antimicrobials > Antibacterials > Nucleic acid synthesis inhibitor > Other quinolone
  Drugs listed in the Japanese Pharmacopoeia > Chemicals
  Pharmacogenomic biomarkers [br08341.html] > Polymorphisms and mutations affecting drug response

Comment:
  Same as: C05079
  ATC code: J01MB02
  Chemical structure group: DG00630

Cross-references:
  CAS: 389-08-2
  PubChem: 7847251
  PDB-CCD: NIX[PDBj]
  LigandBox: D00183
  NIKKAJI: J2.039G
